Reaction: PMF (MNXM01) [side 1] + Arginyl-Lysyl-Aspartate (MNXM744630) [side 1] = PMF (MNXM01) [side 2] + Arginyl-Lysyl-Aspartate (MNXM744630) [side 2]
Mass and charge balanced. Transport between compartments.
Compounds:
- PMF (MNXM01; mnx:PMF), H, charge 1, SMILES [H+]
- Arginyl-Lysyl-Aspartate (MNXM744630; biggM:arglysasp), C16H32N7O6, charge 1, SMILES NC(=[NH2+])NCCC[C@@H](N)C(=O)N[C@@H](CCCC[NH3+])C(=O)N[C@H](CC(=O)[O-])C(=O)O

The same reaction in each source database:
- BiGG: H+ [cytosol] + Arginyl-Lysyl-Aspartate [cytosol] = H+ [extracellular] + Arginyl-Lysyl-Aspartate [extracellular]

Names: Transport of ArgLysAsp, Extracellular

Source identifiers: BiGG ARGLYSASPt
MetaNetX MNXR154733
